UTP14A (Homo sapiens): relations recorded in Comparative Toxicogenomics Database
Gene-to-gene relations here were derived automatically, often by joining two papers through a shared chemical. They need not mean that one gene acts on the other.

UTP14A has its state changed by OGA.
UTP14A is affected by (-)-epigallocatechin 3-gallate [PMID 22079256]; 17beta-estradiol [PMID 31614463]; 2-methylcholine [PMID 21179406]; N(alpha)-methyl-L-tryptophan [PMID 31054353]; T-2 toxin [PMID 34581912]; all-trans-retinoic acid [PMID 33167477]; antimycin A [PMID 33512557]; aristolochic acid A [PMID 33212167]; benzo[a]pyrene [PMID 27901495]; caffeine [PMID 35688186]; cisplatin [PMID 27392435]; coumarin [PMID 35688186]; curcumin [PMID 17198877]; cyclosporin A [PMID 20106945, 25562108]; deguelin [PMID 33512557]; diazinon [PMID 22964155]; dicrotophos [PMID 28302478]; doxorubicin [PMID 29803840]; enzyme inhibitor [PMID 23301498]; hexadecanoic acid [PMID 28073184]; ivermectin [PMID 32959892]; nickel atom [PMID 25583101]; potassium chromate [PMID 22079256]; ribonucleotide; sunitinib [PMID 31533062].
UTP14A is affected by tert-butyl hydroperoxide [PMID 15336504]; valproic acid [PMID 23179753, 25979313].